Ibritumomab tiuxetan (USAN/INN)
KEGG drug D04489
Also called: Ibritumomab tiuxetan (genetical recombination) (JAN); Zevalin (TN)

[Properties]
  Type: Monoclonal antibody

[Efficacy]
  Antineoplastic, Radioactive agent, Anti-CD20 antibody

[Diseases]
  Low-grade or follicular non-Hodgkin's lymphoma (CD20-directed)

[Targets]
  CD20

[Pathways of the targets]
  Hematopoietic cell lineage (hsa04640)

[Classification]
  Anatomical Therapeutic Chemical (ATC) classification > V VARIOUS > V10 THERAPEUTIC RADIOPHARMACEUTICALS > V10X OTHER THERAPEUTIC RADIOPHARMACEUTICALS > V10XX Various therapeutic radiopharmaceuticals > V10XX02 Ibritumomab tiuxetan (90Y)
  Target-based classification of drugs > Cell surface molecules and ligands > Other cell surface molecules > CD molecules > CD20
  New drug approvals in Europe [br08329.html] > European public assessment reports (EPAR) authorised medicine
  Pharmacogenomic biomarkers [br08341.html] > Somatic variations in targeted cancer therapies

[Comment]
  ATC code: V10XX02
  Product: D04489<US>

[Cross-references]
  CAS: 206181-63-7
  PubChem: 47206337
  NIKKAJI: J2.115.705H
